An enzyme

Reaction
  palmitoyl-[acyl-carrier protein] + 2 reduced ferredoxin [iron-sulfur] cluster + O2 + 2 H+ = (4Z)-hexadec-4-enoyl-[acyl-carrier protein] + 2 oxidized ferredoxin [iron-sulfur] cluster + 2 H2O

Reactions in KEGG
  Hexadecanoyl-[acp] + 2 Reduced ferredoxin + Oxygen + 2 H+ <=> (4Z)-Hexadec-4-enoyl-[acyl-carrier protein] + 2 Oxidized ferredoxin + 2 H2O (R11108)

Substrates
  palmitoyl-[acyl-carrier protein]; reduced ferredoxin [iron-sulfur] cluster; O2; H+

Products
  (4Z)-hexadec-4-enoyl-[acyl-carrier protein]; oxidized ferredoxin [iron-sulfur] cluster; H2O

The enzyme described above: acyl-[acyl-carrier-protein] 4-desaturase
EC 1.14.19.11
Class: Oxidoreductases > Acting on paired donors, with incorporation or reduction of molecular oxygen > With oxidation of a pair of donors resulting in the reduction of O2 to two molecules of water
Systematic name: palmitoyl-[acyl-carrier protein],reduced acceptor:oxygen oxidoreductase (4,5 cis-dehydrogenating)
Also called: Delta4-palmitoyl-[acyl carrier protein] desaturase

Comment
  The enzymes from the plants Coriandrum sativum (coriander) and Hedera helix (English ivy) are involved in biosynthesis of petroselinate [(6Z)-octadec-6-enoate], which is formed by elongation of (4Z)-hexadec-4-enoate. The ivy enzyme can also act on oleoyl-[acyl-carrier protein] and palmitoleoyl-[acyl-carrier protein], generating the corresponding 4,9-diene.

Orthologs
  acyl-[acyl-carrier protein] desaturase (FAB2, SSI2, K03921): Arabidopsis FTM1, SSI2, AT3G02610, AT3G02620, AT3G02630, AT5G16230, AT5G16240

History
  EC 1.14.19.11 created 2015

References
  Cahoon EB et al. Expression of a coriander desaturase results in petroselinic acid production in transgenic tobacco. Proc Natl Acad Sci U S A 89:11184-8 (1992) PMID:1454797
  Cahoon EB and Ohlrogge JB. Metabolic Evidence for the Involvement of a [delta]4-Palmitoyl-Acyl Carrier Protein Desaturase in Petroselinic Acid Synthesis in Coriander Endosperm and Transgenic Tobacco Cells. Plant Physiol 104:827-837 (1994) PMID:12232129
  Whittle E et al. A multifunctional acyl-acyl carrier protein desaturase from Hedera helix L. (English ivy) can synthesize 16- and 18-carbon monoene and diene products. J Biol Chem 280:28169-76 (2005) PMID:15939740
